Pentose phosphate pathway in Leptothrix cholodnii (strain ATCC 51168 / LMG 8142 / SP-6) (Leptothrix discophora (strain SP-6))

Class: Carbohydrate degradation

Sub-pathway: D-ribose 5-phosphate from D-ribulose 5-phosphate (non-oxidative stage)
Step 1 of 1: Ribose-5-phosphate isomerase A, gene rpiA (Lcho_1056), UniProt B1Y3C2, EC 5.3.1.6
  aldehydo-D-ribose 5-phosphate = D-ribulose 5-phosphate [RHEA:14657]
  Evidence for the pathway: by sequence model

Sub-pathway: D-glyceraldehyde 3-phosphate and beta-D-fructose 6-phosphate from D-ribose 5-phosphate and D-xylulose 5-phosphate (non-oxidative stage)
Step 2 of 3: Transaldolase, gene tal (Lcho_3386), UniProt B1Y2Y8, EC 2.2.1.2
  D-sedoheptulose 7-phosphate + D-glyceraldehyde 3-phosphate = D-erythrose 4-phosphate + beta-D-fructose 6-phosphate [RHEA:17053]
  Location: Cytoplasm
  Evidence for the pathway: by sequence model
